Organism: Homo sapiens

Receptors in cell-cell communication lists:
SIGLEC1 (Sialoadhesin): listed by Baccin 2019 (via LIANA), CellPhoneDB v5, Cellinker (via LIANA), ConnectomeDB2025, LIANA consensus, NicheNet v1, NicheNet v2, connectomeDB2020; ligand-receptor; plasma membrane ligand; inferred from the human pair; PMID 11238599
ICAM1 (Intercellular adhesion molecule 1): listed by CellPhoneDB (via LIANA), OmniPath ligrecextra; most lists have ligand and receptor the other way round; PMID 1683685
SELE (E-selectin): listed by NicheNet v1; predicted

Ligand: SPN
Protein name: Leukosialin